EC 1.3.1.102: 2-alkenal reductase (NADP+) (BRENDA)
Synonyms: allyl-ADH, allyl-ADH1, allyl-ADH2, allyl-alcohol dehydrogenase, AOR, NADPH-dependent alkenal/one oxidoreductase, NtDBR, NtRed-1
KEGG pathways: Biosynthesis of secondary metabolites; Limonene and pinene degradation; Monoterpenoid biosynthesis
MetaCyc pathways: (4R)-carvone biosynthesis

Protein:
- Rattus norvegicus [Dick 2004]
- cv. sour pummelo; Citrus maxima [Zhou 2015]
- AOR (Q9ZUC1); Arabidopsis thaliana [Takagi 2016]
- DBR (Q9SLN8); Nicotiana tabacum [Hirata 2000, Matsushima 2008, Mansell 2013]
- S5TMG0, S5U4F4; Plagiochasma appendiculatum [Wu 2013]

Natural substrates and products:
- enzyme AOR shows acrolein-reducing activity in addition to the cytosolic acrolein detoxification enzyme in leaves of higher plants; Arabidopsis thaliana [Takagi 2016]
- the recombinant isozyme PaDBR2 has a higher catalytic activity than isozyme PaDBR1 with respect to the reduction of the double bond present in hydroxycinnamyl aldehydes; Plagiochasma appendiculatum [Wu 2013]
- acrolein + NADPH + H+ -> ? + NADP+; Arabidopsis thaliana [Takagi 2016]

Substrates and products:
- 2-alkenal reductase (AER) catalyzes the reduction of the alpha,beta-unsaturated bond of 2-alkenals to produce n-alkanals; Citrus maxima [Zhou 2015]
- docking of the ligand and substrate into the active cavity, overview. The catalytic efficiency of isozyme PaDBR1 is substantially less than that of PaDBR2, especially towards cinnamyl aldehydes carrying a methoxy group (coniferyl, 5-hydroxyconiferyl and sinapyl aldehydes). No activity with sinapyl aldehyde, cinnamyl aldehyde, 4-coumaric acid, caffeic acid, 4-coumaryl alcohol, caffeyl alcohol, coniferyl alcohol, 5-hydroxyconiferyl alcohol, and sinapyl alcohol; Plagiochasma appendiculatum [Wu 2013]
- recombinant NtRed-1 does not catalyze dehydrogenation of (2S,4S)-carveol, indicating that the recombinant NtRed-1 lacks the catalytic function as allyl-alcohol dehydrogenase, although the recombinant NtRed-1 is designed from the nucleotide sequence of allyl-ADH; Nicotiana tabacum [Matsushima 2008]
- results indicate that the enzyme catalyzes specifically the dehydrogenation of the secondary alcohols adjacent to the C-C double bond, no oxidation of saturated alcohols; Nicotiana tabacum [Hirata 2000]
- the enzymatic reaction is a reversible oxidoreduction and the reaction is enantioselective; Nicotiana tabacum [Hirata 2000]
- (1R,2S,4S)-neoisodihydrocarveol + NADP+ <=> (1R,4S)-isodihydrocarvone + NADPH + H+; Nicotiana tabacum [Hirata 2000]
- (2E)-3-methylpent-2-enal + NADPH + H+ -> 2-methylpentanal + NADP+; Nicotiana tabacum [Mansell 2013]
- (2R,4R)-carveol + NADP+ <=> (R)-carvone + NADPH + H+; Nicotiana tabacum [Hirata 2000]
- (2R,4S)-carveol + NADP+ <=> (S)-carvone + NADPH + H+; Nicotiana tabacum [Hirata 2000]
- (2S,4R)-carveol + NADP+ <=> (R)-carvone + NADPH + H+; Nicotiana tabacum [Hirata 2000]
- (2S,4S)-carveol + NADP+ <=> (S)-carvone + NADPH + H+; Nicotiana tabacum [Hirata 2000]
- (R)-pulegone + NADPH + H+ -> (1R,4R)-isomenthone + (1R,4S)-menthone + NADP+; Nicotiana tabacum [Matsushima 2008]
- (S)-pulegone + NADPH + H+ -> (1S,4S)-isomenthone + (1S,4R)-menthone + NADP+; Nicotiana tabacum [Matsushima 2008]
- 1-cyclohexene-1-carboxaldehyde + NADPH + H+ -> cyclohexanecarbaldehyde + NADP+ (low yields); Nicotiana tabacum [Mansell 2013]
- 1-nitrocyclohexene + NADPH + H+ -> nitrocyclohexane + NADP+; Nicotiana tabacum [Mansell 2013]
- 1-octen-3-one + NADPH + H+ -> octan-3-one + NADP+; Nicotiana tabacum [Mansell 2013]
- 4-coumaryl aldehyde + NADP+ -> dihydro-4-coumaryl aldehyde + NADPH + H+; Plagiochasma appendiculatum [Wu 2013]
- 5-hydroxyconiferyl aldehyde + NADP+ -> dihydro-5-hydroxyconiferyl aldehyde + NADPH + H+; Plagiochasma appendiculatum [Wu 2013]
- 5-hydroxyconiferyl aldehyde + NADP+ -> dihydro-5-hydroxyconiferyl aldehyde + NADPH + H+ (only enzyme mutant PaDBR1C56Y, no activity with the wild-type enzyme); Plagiochasma appendiculatum [Wu 2013]
- [(1E)-1-nitroprop-1-en-2-yl]benzene + NADPH + H+ -> [(2R)-1-nitropropan-2-yl]benzene + NADP+ (optically pure form of compound); Nicotiana tabacum [Mansell 2013]
- [(1Z)-1-nitroprop-1-en-2-yl]benzene + NADPH + H+ -> [(2S)-1-nitropropan-2-yl]benzene + NADP+ (poor enantioselectivity); Nicotiana tabacum [Mansell 2013]
- caffeoyl aldehyde + NADP+ -> dihydrocaffeoyl aldehyde + NADPH + H+; Plagiochasma appendiculatum [Wu 2013]
- citral + NADPH + H+ -> ? (low yields); Nicotiana tabacum [Mansell 2013]
- coniferyl aldehyde + NADP+ -> dihydroconiferyl aldehyde + NADPH + H+; Plagiochasma appendiculatum [Wu 2013]
- coniferyl aldehyde + NADP+ -> dihydroconiferyl aldehyde + NADPH + H+ (only enzyme mutant PaDBR1C56Y, no activity with the wild-type enzyme); Plagiochasma appendiculatum [Wu 2013]
- trans-2-nonenal + NADPH + H+ -> nonanal + NADP+; Rattus norvegicus, Nicotiana tabacum [Dick 2004, Mansell 2013]
- trans-3-nonen-2-one + NADPH + H+ -> nonan-2-one + NADP+; Rattus norvegicus [Dick 2004]
- trans-cinnamaldehyde + NADPH + H+ -> 3-phenylpropanal + NADP+; Nicotiana tabacum [Mansell 2013]

Cofactors:
- NAD+ (utilization of NADP+ by the enzyme is four times greater than for NAD+); Nicotiana tabacum [Hirata 2000]
- NADP+; Plagiochasma appendiculatum [Wu 2013]
- NADP+ (utilization of NADP+ by the enzyme is four times greater than for NAD+); Nicotiana tabacum [Hirata 2000]
- NADPH; Arabidopsis thaliana [Takagi 2016]
- NADPH (more than 1600fold higher preference for NADPH compared with NADH); Nicotiana tabacum [Mansell 2013]
- NADPH (nearly 20fold preference for NADPH over NADH); Rattus norvegicus [Dick 2004]

Inhibitors (-):
- (2E)-3-methylpent-2-enal (substrate inhibition); Nicotiana tabacum [Mansell 2013]
- 1-octen-3-one (substrate inhibition); Nicotiana tabacum [Mansell 2013]
- 2-nonanone (competitive inhibition versus 3-nonen-2-one and noncompetitive inhibition versus NADPH); Rattus norvegicus [Dick 2004]
- NADP+ (competitive inhibition versus NADPH and noncompetitive inhibition versus 3-nonen-2-one); Rattus norvegicus [Dick 2004]
- NADPH (uncompetitive inhibition); Rattus norvegicus [Dick 2004]
- Zn2+ (the addition of 0.25 mM Zn2+ inhibits enzyme activity more than 2fold); Rattus norvegicus [Dick 2004]

Ki:
- 2.6 mM for (2E)-3-methylpent-2-enal (app. Ki value, pH 5.4 and 25°C); Nicotiana tabacum [Mansell 2013]

KM:
- the Km-values for the (S)-alcohols are one order of magnitude lower than those for the (R)-alcohols, indicating that the enzyme has a higher affinity for the S-configuration than for the R-configuration; Nicotiana tabacum [Hirata 2000]
- 0.004 mM for NADPH (with trans-2-nonenal as cosubstrate, in 100 mM Tris (pH 7.2), at 25°C); Rattus norvegicus [Dick 2004]
- 0.0058 mM for NADPH (app. Km value, pH 5.4 and 25°C, with 1-nitrocyclohexene); Nicotiana tabacum [Mansell 2013]
- 0.0282 mM for trans-3-nonen-2-one (with trans-3-nonen-2-one as cosubstrate, in 100 mM Tris (pH 7.2), at 25°C); Rattus norvegicus [Dick 2004]
- 0.032 mM for NADPH (with trans-3-nonen-2-one as cosubstrate, in 100 mM Tris (pH 7.2), at 25°C); Rattus norvegicus [Dick 2004]
- 0.057 mM for 1-nitrocyclohexene (app. Km value, pH 7.3 and 25°C); Nicotiana tabacum [Mansell 2013]
- 0.0776 mM for trans-2-nonenal (with trans-3-nonen-2-one as cosubstrate, in 100 mM Tris (pH 7.2), at 25°C); Rattus norvegicus [Dick 2004]
- 0.0943 mM for 4-coumaryl aldehyde (pH and temperature not specified in the publication, recombinant wild-type isozyme PaDBR2); Plagiochasma appendiculatum [Wu 2013]
- 0.1183 mM for 4-coumaryl aldehyde (pH and temperature not specified in the publication, recombinant isozyme PaDBR1 mutant C56Y); Plagiochasma appendiculatum [Wu 2013]
- 0.1437 mM for caffeoyl aldehyde (pH and temperature not specified in the publication, recombinant isozyme PaDBR1 mutant C56Y); Plagiochasma appendiculatum [Wu 2013]
- 0.1663 mM for 4-coumaryl aldehyde (pH and temperature not specified in the publication, recombinant isozyme PaDBR1 mutant C56V); Plagiochasma appendiculatum [Wu 2013]
- 0.1719 mM for 4-coumaryl aldehyde (pH and temperature not specified in the publication, recombinant wild-type isozyme PaDBR1); Plagiochasma appendiculatum [Wu 2013]
- 0.1726 mM for coniferyl aldehyde (pH and temperature not specified in the publication, recombinant isozyme PaDBR1 mutant C56Y); Plagiochasma appendiculatum [Wu 2013]
- 0.1812 mM for caffeoyl aldehyde (pH and temperature not specified in the publication, recombinant wild-type isozyme PaDBR2); Plagiochasma appendiculatum [Wu 2013]
- 0.1933 mM for caffeoyl aldehyde (pH and temperature not specified in the publication, recombinant isozyme PaDBR1 mutant C56V); Plagiochasma appendiculatum [Wu 2013]
- 0.2026 mM for 5-hydroxyconiferyl aldehyde (pH and temperature not specified in the publication, recombinant isozyme PaDBR1 mutant C56Y); Plagiochasma appendiculatum [Wu 2013]
- 0.2099 mM for coniferyl aldehyde (pH and temperature not specified in the publication, recombinant wild-type isozyme PaDBR2); Plagiochasma appendiculatum [Wu 2013]
- 0.2214 mM for caffeoyl aldehyde (pH and temperature not specified in the publication, recombinant wild-type isozyme PaDBR1); Plagiochasma appendiculatum [Wu 2013]
- 0.3081 mM for 5-hydroxyconiferyl aldehyde (pH and temperature not specified in the publication, recombinant wild-type isozyme PaDBR2); Plagiochasma appendiculatum [Wu 2013]
- 0.4 mM for 1-nitrocyclohexene (above value, app. Km value, pH 5.4 and 25°C); Nicotiana tabacum [Mansell 2013]
- 0.516 mM for trans-cinnamaldehyde (app. Km value, pH 7.3 and 25°C); Nicotiana tabacum [Mansell 2013]
- 0.837 mM for (2E)-3-methylpent-2-enal (app. Km value, pH 7.3 and 25°C); Nicotiana tabacum [Mansell 2013]
- 1 mM for trans-cinnamaldehyde (above value, app. Km value, pH 5.4 and 25°C); Nicotiana tabacum [Mansell 2013]
- 1.032 mM for (2E)-3-methylpent-2-enal (app. Km value, pH 5.4 and 25°C); Nicotiana tabacum [Mansell 2013]
- 1.4 mM for (R)-pulegone (recombinant NtRed-1, pH 7.0 and 35°C); Nicotiana tabacum [Matsushima 2008]
- 1.9 mM for (2S,4R)-carveol (pH 8.0, 35°C, NADP+); Nicotiana tabacum [Hirata 2000]
- 2.5 mM for (2S,4S)-carveol (pH 8.0, 35°C, NADP+); Nicotiana tabacum [Hirata 2000]
- 38 mM for (2R,4R)-carveol (pH 8.0, 35°C, NADP+); Nicotiana tabacum [Hirata 2000]
- 52 mM for (2R,4S)-carveol (pH 8.0, 35°C, NADP+); Nicotiana tabacum [Hirata 2000]
- 590 mM for (1R,2S,4S)-neoisodihydrocarveol (pH 8.0, 35°C, NADP+); Nicotiana tabacum [Hirata 2000]
- 8.3 mM for (S)-pulegone (recombinant NtRed-1, pH 7.0 and 35°C); Nicotiana tabacum [Matsushima 2008]

kcat:
- 0.003 s-1 for (1R,2S,4S)-neoisodihydrocarveol (dehydrogenation, pH 8.0, 35°C, NADP+); Nicotiana tabacum [Hirata 2000]
- 0.003 s-1 for (1R,4S)-isodihydrocarvone (hydrogenation to (1R,2S,4S)-neoisodihydrocarveol, pH 7.4, 35°C, NADP+); Nicotiana tabacum [Hirata 2000]
- 0.01 s-1 for (S)-carvone (hydrogenation to (2R,4S)-carveol, pH 7.4, 35°C, NADP+); Nicotiana tabacum [Hirata 2000]
- 0.012 s-1 for (R)-carvone (hydrogenation to (2R,4R)-carveol, pH 7.4, 35°C, NADP+); Nicotiana tabacum [Hirata 2000]
- 0.02 s-1 for (2R,4R)-carveol (dehydrogenation, pH 8.0, 35°C, NADP+); Nicotiana tabacum [Hirata 2000]
- 0.025 s-1 for (2R,4S)-carveol (dehydrogenation, pH 8.0, 35°C, NADP+); Nicotiana tabacum [Hirata 2000]
- 0.025 s-1 for (S)-carvone (hydrogenation to (2S,4S)-carveol, pH 7.4, 35°C, NADP+); Nicotiana tabacum [Hirata 2000]
- 0.032 s-1 for (R)-carvone (hydrogenation to (2S,4R)-carveol, pH 7.4, 35°C, NADP+); Nicotiana tabacum [Hirata 2000]
- 0.037 s-1 for 4-coumaryl aldehyde (pH and temperature not specified in the publication, recombinant isozyme PaDBR1 mutant C56V); Plagiochasma appendiculatum [Wu 2013]
- 0.068 s-1 for caffeoyl aldehyde (pH and temperature not specified in the publication, recombinant isozyme PaDBR1 mutant C56V); Plagiochasma appendiculatum [Wu 2013]
- 0.077 s-1 for (2S,4S)-carveol (dehydrogenation, pH 8.0, 35°C, NADP+); Nicotiana tabacum [Hirata 2000]
- 0.097 s-1 for (2S,4R)-carveol (dehydrogenation, pH 8.0, 35°C, NADP+); Nicotiana tabacum [Hirata 2000]
- 0.098 s-1 for 4-coumaryl aldehyde (pH and temperature not specified in the publication, recombinant wild-type isozyme PaDBR1); Plagiochasma appendiculatum [Wu 2013]
- 0.118 s-1 for coniferyl aldehyde (pH and temperature not specified in the publication, recombinant wild-type isozyme PaDBR2); Plagiochasma appendiculatum [Wu 2013]
- 0.132 s-1 for caffeoyl aldehyde (pH and temperature not specified in the publication, recombinant wild-type isozyme PaDBR1); Plagiochasma appendiculatum [Wu 2013]
- 0.134 s-1 for coniferyl aldehyde (pH and temperature not specified in the publication, recombinant isozyme PaDBR1 mutant C56Y); Plagiochasma appendiculatum [Wu 2013]
- 0.161 s-1 for 5-hydroxyconiferyl aldehyde (pH and temperature not specified in the publication, recombinant isozyme PaDBR1 mutant C56Y); Plagiochasma appendiculatum [Wu 2013]
- 0.169 s-1 for 5-hydroxyconiferyl aldehyde (pH and temperature not specified in the publication, recombinant wild-type isozyme PaDBR2); Plagiochasma appendiculatum [Wu 2013]
- 0.238 s-1 for caffeoyl aldehyde (pH and temperature not specified in the publication, recombinant wild-type isozyme PaDBR2); Plagiochasma appendiculatum [Wu 2013]
- 0.249 s-1 for 4-coumaryl aldehyde (pH and temperature not specified in the publication, recombinant isozyme PaDBR1 mutant C56Y); Plagiochasma appendiculatum [Wu 2013]
- 0.277 s-1 for caffeoyl aldehyde (pH and temperature not specified in the publication, recombinant isozyme PaDBR1 mutant C56Y); Plagiochasma appendiculatum [Wu 2013]
- 0.278 s-1 for 4-coumaryl aldehyde (pH and temperature not specified in the publication, recombinant wild-type isozyme PaDBR2); Plagiochasma appendiculatum [Wu 2013]
- 0.52 s-1 for 1-octen-3-one (app. Kcat, pH 7.3 and 25°C); Nicotiana tabacum [Mansell 2013]
- 0.66 s-1 for (2E)-3-methylpent-2-enal (app. Kcat, pH 7.3 and 25°C); Nicotiana tabacum [Mansell 2013]
- 0.87 s-1 for trans-2-nonenal (app. Kcat, pH 7.3 and 25°C); Nicotiana tabacum [Mansell 2013]
- 1.1 s-1 for trans-cinnamaldehyde (app. Kcat, pH 7.3 and 25°C); Nicotiana tabacum [Mansell 2013]
- 1.17 s-1 for 1-octen-3-one (app. Kcat, pH 5.4 and 25°C); Nicotiana tabacum [Mansell 2013]
- 1.3 s-1 for NADPH (app. Kcat, pH 7.3 and 25°C, with 1-nitrocyclohexene); Nicotiana tabacum [Mansell 2013]
- 1.46 s-1 for 1-nitrocyclohexene (app. Kcat, pH 7.3 and 25°C); Nicotiana tabacum [Mansell 2013]
- 11 s-1 for 1-nitrocyclohexene (value above, app. Kcat, pH 5.4 and 25°C); Nicotiana tabacum [Mansell 2013]
- 2.8 s-1 for (S)-pulegone (recombinant NtRed-1, pH 7.0 and 35°C); Nicotiana tabacum [Matsushima 2008]
- 2.92 s-1 for trans-2-nonenal (app. Kcat, pH 5.4 and 25°C); Nicotiana tabacum [Mansell 2013]
- 3.3 s-1 for (R)-pulegone (recombinant NtRed-1, pH 7.0 and 35°C); Nicotiana tabacum [Matsushima 2008]
- 3.5 s-1 for trans-cinnamaldehyde (value above, app. Kcat, pH 5.4 and 25°C); Nicotiana tabacum [Mansell 2013]
- 9.2 s-1 for (2E)-3-methylpent-2-enal (app. Kcat, pH 5.4 and 25°C); Nicotiana tabacum [Mansell 2013]

kcat/KM:
- 0.34 mM-1 s-1 for (S)-pulegone (recombinant NtRed-1, pH 7.0 and 35°C); Nicotiana tabacum [Matsushima 2008]
- 16 mM-1 s-1 for 1-nitrocyclohexene (pH 5.4 and 25°C); Nicotiana tabacum [Mansell 2013]
- 2.1 mM-1 s-1 for trans-cinnamaldehyde (pH 7.3 and 25°C); Nicotiana tabacum [Mansell 2013]
- 2.4 mM-1 s-1 for (R)-pulegone (recombinant NtRed-1, pH 7.0 and 35°C); Nicotiana tabacum [Matsushima 2008]
- 2.8 mM-1 s-1 for trans-cinnamaldehyde (pH 5.4 and 25°C); Nicotiana tabacum [Mansell 2013]
- 25.6 mM-1 s-1 for 1-nitrocyclohexene (pH 7.3 and 25°C); Nicotiana tabacum [Mansell 2013]

Specific activity:
- 0.0018 µmol/min/mg (pH and temperature not specified in the publication, purified recombinant wild-type isozyme PaDBR1, substrate coniferyl aldeyde); Plagiochasma appendiculatum [Wu 2013]
- 0.0026 µmol/min/mg (pH and temperature not specified in the publication, purified recombinant isozyme PaDBR1 mutant C56A, substrate coniferyl aldeyde); Plagiochasma appendiculatum [Wu 2013]
- 0.0027 µmol/min/mg (pH and temperature not specified in the publication, purified recombinant wild-type isozyme PaDBR1, substrate 5-hydroxyconiferyl aldeyde); Plagiochasma appendiculatum [Wu 2013]
- 0.0041 µmol/min/mg (pH and temperature not specified in the publication, purified recombinant isozyme PaDBR1 mutant C56A, substrate 4-coumaryl aldeyde); Plagiochasma appendiculatum [Wu 2013]
- 0.0046 µmol/min/mg (pH and temperature not specified in the publication, purified recombinant isozyme PaDBR1 mutant C56A, substrate 5-hydroxyconiferyl aldeyde); Plagiochasma appendiculatum [Wu 2013]
- 0.0078 µmol/min/mg (pH and temperature not specified in the publication, purified recombinant isozyme PaDBR1 mutant C56A, substrate caffeoyl aldeyde); Plagiochasma appendiculatum [Wu 2013]
- 0.0079 µmol/min/mg (pH and temperature not specified in the publication, purified recombinant isozyme PaDBR1 mutant C56S, substrate 4-coumaryl aldeyde); Plagiochasma appendiculatum [Wu 2013]
- 0.008-4 µmol/min/mg (pH and temperature not specified in the publication, purified recombinant isozyme PaDBR1 mutant C56V, substrate 5-hydroxyconiferyl aldeyde); Plagiochasma appendiculatum [Wu 2013]
- 0.008-4 µmol/min/mg (pH and temperature not specified in the publication, purified recombinant isozyme PaDBR1 mutant C56V, substrate coniferyl aldeyde); Plagiochasma appendiculatum [Wu 2013]
- 0.0091 µmol/min/mg (pH and temperature not specified in the publication, purified recombinant isozyme PaDBR1 mutant C56S, substrate caffeoyl aldeyde); Plagiochasma appendiculatum [Wu 2013]
- 0.0115 µmol/min/mg (pH and temperature not specified in the publication, purified recombinant isozyme PaDBR1 mutant C56S, substrate coniferyl aldeyde); Plagiochasma appendiculatum [Wu 2013]
- 0.0116 µmol/min/mg (pH and temperature not specified in the publication, purified recombinant isozyme PaDBR1 mutant C56S, substrate 5-hydroxyconiferyl aldeyde); Plagiochasma appendiculatum [Wu 2013]
- 0.0124 µmol/min/mg (pH and temperature not specified in the publication, purified recombinant isozyme PaDBR1 mutant C56V, substrate 4-coumaryl aldeyde); Plagiochasma appendiculatum [Wu 2013]
- 0.015 µmol/min/mg (pH and temperature not specified in the publication, purified recombinant isozyme PaDBR1 mutant C56V, substrate caffeoyl aldeyde); Plagiochasma appendiculatum [Wu 2013]
- 0.0177 µmol/min/mg (pH and temperature not specified in the publication, purified recombinant wild-type isozyme PaDBR1, substrate caffeoyl aldeyde); Plagiochasma appendiculatum [Wu 2013]
- 0.022 µmol/min/mg (pH and temperature not specified in the publication, purified recombinant isozyme PaDBR1 mutant C56F, substrate 5-hydroxyconiferyl aldeyde); Plagiochasma appendiculatum [Wu 2013]
- 0.0234 µmol/min/mg (pH and temperature not specified in the publication, purified recombinant isozyme PaDBR1 mutant C56Y, substrate 5-hydroxyconiferyl aldeyde); Plagiochasma appendiculatum [Wu 2013]
- 0.0237 µmol/min/mg (pH and temperature not specified in the publication, purified recombinant wild-type isozyme PaDBR1, substrate 4-coumaryl aldeyde); Plagiochasma appendiculatum [Wu 2013]
- 0.0239 µmol/min/mg (pH and temperature not specified in the publication, purified recombinant isozyme PaDBR1 mutant C56Y, substrate coniferyl aldeyde); Plagiochasma appendiculatum [Wu 2013]
- 0.0271 µmol/min/mg (pH and temperature not specified in the publication, purified recombinant isozyme PaDBR1 mutant C56F, substrate coniferyl aldeyde); Plagiochasma appendiculatum [Wu 2013]
- 0.0454 µmol/min/mg (pH and temperature not specified in the publication, purified recombinant isozyme PaDBR1 mutant C56F, substrate caffeoyl aldeyde); Plagiochasma appendiculatum [Wu 2013]
- 0.0497 µmol/min/mg (pH and temperature not specified in the publication, purified recombinant isozyme PaDBR1 mutant C56Y, substrate caffeoyl aldeyde); Plagiochasma appendiculatum [Wu 2013]
- 0.066 µmol/min/mg (pH and temperature not specified in the publication, purified recombinant isozyme PaDBR1 mutant C56F, substrate 4-coumaryl aldeyde); Plagiochasma appendiculatum [Wu 2013]
- 0.0743 µmol/min/mg (pH and temperature not specified in the publication, purified recombinant isozyme PaDBR1 mutant C56Y, substrate 4-coumaryl aldeyde); Plagiochasma appendiculatum [Wu 2013]
- 0.11 µmol/min/mg (Red-Toyopearl affinity column chromatography, pH 8.0, 35°C); Nicotiana tabacum [Hirata 2000]
- 4.6 µmol/min/mg (DEAE-Toyopearl anion exchange column chromatography, pH 8.0, 35°C); Nicotiana tabacum [Hirata 2000]
- 5300 µmol/min/mg (crude extract, pH 8.0, 35°C); Nicotiana tabacum [Hirata 2000]

Function:
- evolution (tyrosine at position 56 of PaDBR2 is highly conserved among oxidoreductases, and is proposed to be involved in binding with NADPH. In isozyme PaDBR1, this position is occupied by a Cystein residue); Plagiochasma appendiculatum [Wu 2013]
- evolution (tyrosine at position 56 of PaDBR2 is highly conserved among oxidoreductases, and is proposed to be involved in binding with NADPH. In isozyme PaDBR1, this position is occupied by a cysteine residue); Plagiochasma appendiculatum [Wu 2013]
- malfunction (suppression of chloroplastic alkenal/one oxidoreductase represses the carbon catabolic pathway in Arabidopsis leaves during night. Phosphoenolpyruvate carboxylase activity decreases and starch degradation during the night is suppressed in aor (RNAi). In contrast, the phenotype of aor (RNAi) is rescued when aor (RNAi) plants are grown under constant light conditions. The smaller plant sizes observed in aor mutants grown under day/night cycle conditions are attributable to the decrease in carbon utilization during the night. The acrolein reducing activity decreases to about 60% and 75%in aor-1 and aor-4 mutant lines, respectively, compared with the wild-type. Lack of AtAOR in chloroplasts induces oxidative stress. Phenotype analysis, detailed overview); Arabidopsis thaliana [Takagi 2016]
- physiological function (lipid-derived reactive carbonyl species (RCS) possess electrophilic moieties and cause oxidative stress by reacting with cellular components. Arabidopsis thaliana has a chloroplast-localized alkenal/one oxidoreductase (AtAOR) for the detoxification of lipid-derived RCS, especially alpha,beta-unsaturated carbonyls. The detoxification of lipid-derived RCS by AtAOR in chloroplasts contributes to the protection of dark respiration and supports plant growth during the night); Arabidopsis thaliana [Takagi 2016]
- physiological function (the aluminium-induced increase in root expression level of gene encoding 2-alkenal reductase (NADP+-dependent) might contribute to plant Al-tolerance by the detoxification of reactive carbonyls); Citrus maxima [Zhou 2015]

Expression:
- up-regulated (boron and aluminium induce the enzyme expression in Citrus grandis roots); Citrus maxima [Zhou 2015]

Localisation:
- chloroplast; Arabidopsis thaliana [Takagi 2016]

Source tissue:
- leaf; Arabidopsis thaliana [Takagi 2016]
- root; Citrus maxima [Zhou 2015]
- seedling; Citrus maxima [Zhou 2015]

Variants:
- generation of AtAOR (aor) mutants, including a transfer DNA knockout, aor (T-DNA), and RNA interference knockdown, aor (RNAi), lines. Both aor mutants show smaller plant sizes than wild-type plants when they are grown under day/night cycle conditions; Arabidopsis thaliana [Takagi 2016]
- C56A (site-directed mutagenesis, the mutant shows altered substrate specificity with cinnamoyl aldehydes compared to wild-type enzyme); Plagiochasma appendiculatum [Wu 2013]
- C56F (site-directed mutagenesis, the mutant shows altered substrate specificity and increased activity with cinnamoyl aldehydes compared to wild-type enzyme); Plagiochasma appendiculatum [Wu 2013]
- C56S (site-directed mutagenesis, the mutant shows altered substrate specificity with cinnamoyl aldehydes compared to wild-type enzyme); Plagiochasma appendiculatum [Wu 2013]
- C56V (site-directed mutagenesis, the mutant shows altered substrate specificity with cinnamoyl aldehydes compared to wild-type enzyme); Plagiochasma appendiculatum [Wu 2013]
- C56Y (site-directed mutagenesis, the mutation turns the substrate selectivity and catalytic efficiency of isozyme PaDBR1 indistinguishable from those of isozyme PaDBR2, Docking arrangement of PaDBR1C56Y with NADP+/p-coumaryl aldehyde, overview. Increased activity compared to wild-type enzyme); Plagiochasma appendiculatum [Wu 2013]

Subunits:
- x * 38000, about, SDS-PAGE; Arabidopsis thaliana [Takagi 2016]
- x * 55000, about, recombinant His-tagged enzyme, SDS-PAGE; Plagiochasma appendiculatum [Wu 2013]
- homodimer (alpha2, 2 * 37000, determined by SDS-PAGE); Nicotiana tabacum [Hirata 2000]
- homodimer (each monomer is composed of two domains, a substrate binding or catalytic domain (residues 1-135 and 304-343) and a nucleotide-binding domain (residues 136-303)); Nicotiana tabacum [Mansell 2013]
- homodimer (recombinant NtRed-1, 2 * 38000, gel filtration chromatography); Nicotiana tabacum [Matsushima 2008]

Molecular weight:
- 36300 Da (native NtRed-1, SDS-PAGE); Nicotiana tabacum [Matsushima 2008]
- 37000 Da (alpha2, 2 * 37000, determined by SDS-PAGE); Nicotiana tabacum [Hirata 2000]
- 38000 Da (recombinant NtRed-1, 2 * 38000, gel filtration chromatography); Nicotiana tabacum [Matsushima 2008]
- 38080 Da (allyl-ADH1, calculated from sequence); Nicotiana tabacum [Hirata 2000]
- 38480 Da (recombinant NtRed-1, MALDI-TOF MS spectra); Nicotiana tabacum [Matsushima 2008]
- 74000 Da (approximately, gel filtration chromatography on a TSK G3000SW HPLC column); Nicotiana tabacum [Hirata 2000]
- 74000 Da (recombinant NtRed-1, gel filtration chromatography); Nicotiana tabacum [Matsushima 2008]

pH optimum:
- 5.4 (with 1-nitrocyclohexene); Nicotiana tabacum [Mansell 2013]
- 7.4 (reduction of the carbonyl group of (S)-carvone); Nicotiana tabacum [Hirata 2000]
- 8 (dehydrogenation of (2S,4S)-carveol); Nicotiana tabacum [Hirata 2000]

Crystal structure:
- determination of the X-ray crystal structures of holo-, binary (NADP(H)-bound), and ternary (NADP+ and 4-hydroxy-3-methoxycinnamaldehyde-bound) NtDBR complexes; Nicotiana tabacum [Mansell 2013]

Cloning:
- DNA and amino acid sequence determination and analysis, sequence comparisons and phylogenetic analysis, recombinant expression of N-terminally His-tagged isozyme PaDBR1 in Escherichia coli strain BL21(DE3); Plagiochasma appendiculatum [Wu 2013]
- DNA and amino acid sequence determination and analysis, sequence comparisons and phylogenetic analysis, recombinant expression of N-terminally His-tagged isozyme PaDBR2 in Escherichia coli strain BL21(DE3); Plagiochasma appendiculatum [Wu 2013]
- gene aor, real-time PCR. enzyme expression analysis; Arabidopsis thaliana [Takagi 2016]
- gene cloned into pET21b (Novagen), without a stop codon, to incorporate a C-terminal His6-tag and transformed Escherichia coli strain BL21(DE3)pLysS (Stratagene); Nicotiana tabacum [Mansell 2013]
- NtRed-1 cloned in Escherichia coli; Nicotiana tabacum [Matsushima 2008]
- quantitative RT-PCR enzyme expression analysis; Citrus maxima [Zhou 2015]

Purification:
- by DEAE-Toyopearl anion exchange column chromatography, followed by Red-Toyopearl affinity column chromatography; Nicotiana tabacum [Hirata 2000]
- by DEAEToyopearl and RedToyopearl column chromatography; Nicotiana tabacum [Matsushima 2008]
- recombinant His-tagged isozyme PaDBR1 from Escherichia coli strain BL21(DE3) by nickel affinity chromatography and ultrafiltration; Plagiochasma appendiculatum [Wu 2013]
- recombinant His-tagged isozyme PaDBR2 from Escherichia coli strain BL21(DE3) by nickel affinity chromatography and ultrafiltration; Plagiochasma appendiculatum [Wu 2013]

Names used:
- 2-alkenal reductase; Citrus maxima [Zhou 2015]
- 2-alkenal reductase (NADP+-dependent); Citrus maxima [Zhou 2015]
- AER; Citrus maxima [Zhou 2015]
- alkenal double bond reductase; Plagiochasma appendiculatum [Wu 2013]
- allyl-ADH; Nicotiana tabacum [Hirata 2000]
- allyl-ADH1 (the amino acid sequences of the deduced allyl-ADHs are different in four amino acid residues); Nicotiana tabacum [Hirata 2000]
- allyl-ADH2 (the amino acid sequences of the deduced allyl-ADHs are different in four amino acid residues, allyl-ADH2 has the following mutations compared to ADH1: T17A, V30A, L345P,R278H); Nicotiana tabacum [Hirata 2000]
- allyl-alcohol dehydrogenase; Nicotiana tabacum [Matsushima 2008]
- AOR; Rattus norvegicus, Arabidopsis thaliana [Dick 2004, Takagi 2016]
- AtAOR; Arabidopsis thaliana [Takagi 2016]
- chloroplastic alkenal/one oxidoreductase; Arabidopsis thaliana [Takagi 2016]
- double-bond reductase 1 (UniProt); Plagiochasma appendiculatum [Wu 2013]
- double-bond reductase 2 (UniProt); Plagiochasma appendiculatum [Wu 2013]
- NADPH-dependent alkenal/one oxidoreductase; Rattus norvegicus [Dick 2004]
- NtDBR; Nicotiana tabacum [Mansell 2013]
- NtRed-1; Nicotiana tabacum [Matsushima 2008]
- PaDBR1; Plagiochasma appendiculatum [Wu 2013]
- PaDBR2; Plagiochasma appendiculatum [Wu 2013]

References:
[Hirata 2000] Hirata, T.; Tamura, Y.; Yokobatake, N.; Shimoda, K.; Ashida, Y. A 38 kDa allylic alcohol dehydrogenase from the cultured cells of Nicotiana tabacum (2000), Phytochemistry, 55, 297-303.
[Dick 2004] Dick, R.A.; Kensler, T.W. The catalytic and kinetic mechanisms of NADPH-dependent alkenal/one oxidoreductase (2004), J. Biol. Chem., 279, 17269-17277.
[Matsushima 2008] Matsushima, A.; Sato, Y.; Otsuka, M.; Watanabe, T.; Yamamoto, H.; Hirata, T. An enone reductase from Nicotiana tabacum: cDNA cloning, expression in Escherichia coli, and reduction of enones with the recombinant proteins (2008), Bioorg. Chem., 36, 23-28.
[Mansell 2013] Mansell, D.J.; Toogood, H.S.; Waller, J.; Hughes, J.M.X.; Levy, C.W.; Gardiner, J.M.; Scrutton, N.S. Biocatalytic asymmetric alkene reduction: crystal structure and characterization of a double bond reductase from Nicotiana tabacum (2013), ACS Catal., 3, 370-379.
[Wu 2013] Wu, Y.; Cai, Y.; Sun, Y.; Xu, R.; Yu, H.; Han, X.; Lou, H.; Cheng, A. A single amino acid determines the catalytic efficiency of two alkenal double bond reductases produced by the liverwort Plagiochasma appendiculatum (2013), FEBS Lett., 587, 3122-3128 .
[Takagi 2016] Takagi, D.; Ifuku, K.; Ikeda, K.; Inoue, K.I.; Park, P.; Tamoi, M.; Inoue, H.; Sakamoto, K.; Saito, R.; Miyake, C. Suppression of chloroplastic alkenal/one oxidoreductase represses the carbon catabolic pathway in Arabidopsis leaves during night (2016), Plant Physiol., 170, 2024-2039 .
[Zhou 2015] Zhou, X.X.; Yang, L.T.; Qi, Y.P.; Guo, P.; Chen, L.S. Mechanisms on boron-induced alleviation of aluminum-toxicity in Citrus grandis seedlings at a transcriptional level revealed by cDNA-AFLP analysis (2015), PLoS ONE, 10, e0115485 .